# tat-4, Protein TAT-4 (Caenorhabditis elegans)

Lipid-related gene in the LIPID MAPS Proteome Database (LMP008132). Gene ID 174031. UniProt Q7JPE3, H2KZ37, Q7JPE4.

Synonyms: CELE_T24H7.5
Catalytic Activity: ATP + H(2)O + phospholipid(Side 1) = ADP + phosphate + phospholipid(Side 2).
GO function: ATP binding (IEA); cation-transporting ATPase activity (IEA); magnesium ion binding (IEA); phospholipid-translocating ATPase activity (IEA)
GO process: sterol metabolic process (IMP)
GO component: integral component of membrane (IEA)
Domains: ATPase_P-typ_transduc_dom_A; Cation_transp_P_typ_ATPase; GyrI-like; HAD-like domain; P-type ATPase, cytoplasmic domain N; P-type ATPase, phosphorylation site; P-type ATPase, subfamily IV; Reg_factor_effector_dom